MNXR147505: Phosphatidylethanolamine ethanolaminephosphohydrolase

Reaction: phosphatidylethanolamine (MNXM115) + H2O (WATER) = phosphoethanolamine (MNXM187) + H(+) (MNXM1) + 1,2-Diacyl-sn-glycerol (MNXM738571)
Mass and charge balanced.
EC numbers: 3.1.4.3 (phospholipase C)

The same reaction in each source database:
- ModelSEED rxn06087 (Phosphatidylethanolamine ethanolaminephosphohydrolase; Phosphatidylethanolamine cholinephosphohydrolase; R02052): H2O + Phosphatidylethanolamine = H+ + Phosphoethanolamine + 1,2-Diacyl-sn-glycerol
